Reaction pattern (SMIRKS) and its reactant and product patterns
[#8:4]([H])-[#6:1]!@-[C:5]@-[C:6]!@-[#6:2]-[#8]([H])
[#6:5]-1@-[#6:6]-[#6:2]-[#8:4]-[#6:1]-1

Rule 1,2-Dimethanol aliphatic ring > Tetrahydrofuran derivative: [#8:4]([H])-[#6:1]!@-[C:5]@-[C:6]!@-[#6:2]-[#8]([H])>>[#6:5]-1@-[#6:6]-[#6:2]-[#8:4]-[#6:1]-1